Ortholog: protein adenylyltransferase VopS
KEGG ortholog K26088
Symbol: vopS
EC: 2.7.7.108
